Caption: (A) Reported scheme of A2AR agonist promoting Aβ production. Agonist binding to the receptor activates Gs protein leading to the activation of cAMP/PKA signal pathway. The elevated cAMP promotes APP expression and γ-secretase activity resulting into increased Aβ generation. (B) A scheme of A2AR antagonist-modulating Aβ generation revealed by our study. A2AR forms a complex with γ-secretase complex composed of PS1 (blue), APH1 (red), NCT (orange) and Pen2 (dark blue), and binds with PS1-CTF, restraining γ-secretase activity for Aβ production. Antagonist binding-induced conformational change of A2AR may attenuate the association with γ-secretase complex resulting in a “condensed” state of PS1, favoring Aβ generation.
Paper: An Anti-Parkinson’s Disease Drug via Targeting Adenosine A2A Receptor Enhances Amyloid-β Generation and γ-Secretase Activity. Jing Lu, et al. PLoS One. 2016;11(11):e0166415. PMC5106031, F6
Pathway figure: An Anti-Parkinson’s Disease Drug via Targeting Adenosine A2A Receptor Enhances AmyloidB Generation and Gamma-Secretase Activity
